# Deferiprone (USAN/INN)
KEGG drug D07416
Also called: Ferriprox (TN)

Properties:
- Formula: C7H9NO2
- Exact mass: 139.0633
- Mol weight: 139.15

Efficacy:
- Antidote (iron), Chelating agent

Class:
- Vitamin and mineral
- DG01692  Chelator
- DG01691  Iron chelator

Classification:
- Anatomical Therapeutic Chemical (ATC) classification > V VARIOUS > V03 ALL OTHER THERAPEUTIC PRODUCTS > V03A ALL OTHER THERAPEUTIC PRODUCTS > V03AC Iron chelating agents > V03AC02 Deferiprone
- USP drug classification > Electrolytes/Minerals/Metals/Vitamins > Electrolyte/Mineral/Metal Modifiers > Deferiprone
- Drug groups > Vitamin and mineral > DG01692  Chelator > DG01691  Iron chelator
- New drug approvals in the USA [br08319.html] > New molecular entities and new therapeutic biological products
- New drug approvals in Europe [br08329.html] > European public assessment reports (EPAR) authorised medicine
- New drug approvals in the USA, Europe and Japan [br08328.html] > Approval dates by FDA, EMA and PMDA

Comment:
- Treatment of transfusional iron overload due to thalassemia syndromes
- ATC code: V03AC02
- Product: D07416<US>

Cross-references:
- CAS: 30652-11-0
- PubChem: 51091751
- ChEBI: 68554
- LigandBox: D07416
- J-GLOBAL: J134.056E
